Reaction: UDP-N-acetyl-alpha-D-galactosamine + 3-O-(beta-D-glucuronosyl-(1->3)-beta-D-galactosyl-(1->3)-beta-D-galactosyl-(1->4)-beta-D-xylosyl)-L-serine residue = UDP
Not balanced or not checked.
Compounds:
- UDP-N-acetyl-alpha-D-galactosamine (MNXM1100890; chebi:67138), C17H25N3O17P2, charge -2, SMILES CC(=O)N[C@H]1[C@@H](OP(=O)([O-])OP(=O)([O-])OC[C@H]2O[C@@H](N3C=CC(=O)NC3=O)[C@H](O)[C@@H]2O)O[C@H](CO)[C@H](O)[C@@H]1O
- 3-O-(beta-D-glucuronosyl-(1->3)-beta-D-galactosyl-(1->3)-beta-D-galactosyl-(1->4)-beta-D-xylosyl)-L-serine residue (MNXM730348; chebi:132093), C26H40NO22*2, charge -1, SMILES [*]N[C@@H](CO[C@@H]1OC[C@@H](O[C@@H]2O[C@H](CO)[C@H](O)[C@H](O[C@@H]3O[C@H](CO)[C@H](O)[C@H](O[C@@H]4O[C@H](C(=O)[O-])[C@@H](O)[C@H](O)[C@H]4O)[C@H]3O)[C@H]2O)[C@H](O)[C@H]1O)C([*])=O
- UDP (MNXM1102128; chebi:58223), C9H11N2O12P2, charge -3, SMILES O=C1C=CN([C@@H]2O[C@H](COP(=O)([O-])OP(=O)([O-])[O-])[C@@H](O)[C@H]2O)C(=O)N1

The same reaction in each source database:
- ModelSEED: GlcA-Gal-Gal-Xyl-Proteins + UDP-GalNAc = UDP + H+

Names: glucuronylgalactosylproteoglycan 4-beta-N-acetylgalactosaminyltransferase
EC numbers: 2.4.1.174 (glucuronylgalactosylproteoglycan 4-beta-N-acetylgalactosaminyltransferase)
Source identifiers: ModelSEED rxn44129
MetaNetX MNXR185554
